Relations of Homo sapiens TACC1 in PhosphoSitePlus, through Pathway Commons

TACC1 has its phosphorylation controlled by AURKC [PMID 21531210].